Lysosomal acid lipase/cholesteryl ester hydrolase (Sterol esterase 2, YEH2, UniProt Q07950)

Organism: Saccharomyces cerevisiae S288C
EC: 3.1.1.13

Function:
Mediates the hydrolysis of steryl esters. Required for mobilization of steryl ester, thereby playing a central role in lipid metabolism.

Reactions catalysed:
Cholesterol + Fatty acid => Cholesterol Ester + Water